Curated chemical-gene interactions, Comparative Toxicogenomics Database
Organism: Mus musculus

Interactions in context:
- the compound binds to and affects the activity of AHR protein (PMID 2848187)

Compound: 2-iodo-7,8-dibromodibenzo-1,4-dioxin (MeSH C056902)
